HMOX2 (Homo sapiens): relations recorded in HumanCyc
The pairs below are inferred automatically from reactions and complexes. Any citations are for those, not for the pair itself.

HMOX2 catalyses a step that follows the step catalysed by FECH [PMID 8276824].
HMOX2 catalyses a step that precedes the step catalysed by CP [PMID 9380736, 11431687, 12091366, 12177070, 12730114, 15692071 and 6 more]; FECH [PMID 8276824]; FTH1 [PMID 8695634, 9380736, 19556236]; FTMT; FXN [PMID 15641778].